EC 3.2.1.199: sulfoquinovosidase

Reaction catalysed:
- a 6-sulfo-alpha-D-quinovosyldiacylglycerol + H2O = 6-sulfo-alpha-D-quinovose + a 1,2-diacyl-sn-glycerol
Comments:
- The enzyme, characterized from the bacteria Escherichia coli and Pseudomonas putida, hydrolyzes terminal non-reducing alpha-sulfoquinovoside residues in alpha-sulfoquinovosyl diacylglycerides and alpha-sulfoquinovosyl glycerol.
Class: Hydrolases (EC 3.-.-.-) > Glycosylases (EC 3.2.-.-) > Glycosidases, i.e. enzymes hydrolyzing O- and S-glycosyl compounds (EC 3.2.1.-)
Rhea reactions: a 6-sulfo-alpha-D-quinovosyldiacylglycerol + H2O = 6-sulfo-alpha-D-quinovose + a 1,2-diacyl-sn-glycerol (RHEA:49452)
Pathways recorded on its proteins:
- Glycolipid metabolism (1)

Swiss-Prot proteins (1 in 1 organisms):
- Escherichia coli (strain K12): yihQ (P32138)
